Caption: Proposed model of glycogen synthesis regulation by insulin in endometrial epithelial cells to provide nutrition to an implanted embryo. In the uterus, endometrial epithelial cells accumulate glycogen over several days during the implantation window and secrete carbohydrate into the uterine lumen. After successful implantation, endometrial epithelium sustains glycogen synthesis for weeks during embryonic development. Maternal insulin promotes glycogen synthesis by binding to the insulin receptor on endometrial epithelial cells, initiating signaling through insulin receptor substrate 1 (IRS-1) and AKT. AKT inactivates GSK3α/β by phosphorylation (P) at serines 9 and 21. When GSK3α/β no longer phosphorylates GS at serine 641, unphosphorylated GS is free to catalyze α (1 → 4) glycosidic bonds in a growing chain of glycogen. Thus, insulin indirectly activates GS by inhibiting GSK3α/β in a classical canonical pathway. In addition, insulin increases total protein levels of GS through increases in GYS2 mRNA, which enables sustained glycogen synthesis over weeks, independent of meal-time nutrient and hormonal fluctuations. PDK1, phosphoinositide-dependent kinase 1; PI3K, phosphatidylinositol 3-kinase.
Paper: Insulin Regulates Glycogen Synthesis in Human Endometrial Glands Through Increased GYS2. Clare A Flannery, et al. J Clin Endocrinol Metab. 2018 Aug;103(8):2843-2850. PMC6276707, F5
Pathway figure: Proposed model of glycogen synthesis regulation by insulin in endometrial epithelial cells to provide nutrition to an implanted embryo
